A KEGG ortholog group

Pathways
- Malaria (map05144)

The ortholog described above: sporozoite microneme protein
KEGG ortholog K13833
Symbol: SPECT

References
- Ishino T et al. Cell-passage activity is required for the malarial parasite to cross the liver sinusoidal cell layer. PLoS Biol 2:E4 (2004) PMID:14737184
